Pathway: tetrahydrofolate interconversion
Organism: Mycolicibacterium smegmatis (strain ATCC 700084 / mc(2)155) (Mycobacterium smegmatis)

Class: One-carbon metabolism

Member: 5-formyltetrahydrofolate cyclo-ligase, gene MSMEG_5472, UniProt A0R3H2, EC 6.3.3.2
  (6S)-5-formyl-5,6,7,8-tetrahydrofolate + ATP = (6R)-5,10-methenyltetrahydrofolate + ADP + phosphate [RHEA:10488] PMID:21372133
Member: Bifunctional protein FolD, gene folD (MSMEG_1647), UniProt A0QSY5, EC 1.5.1.5, 3.5.4.9
  (6R)-5,10-methylene-5,6,7,8-tetrahydrofolate + NADP(+) = (6R)-5,10-methenyltetrahydrofolate + NADPH [RHEA:22812]
  (6R)-5,10-methenyltetrahydrofolate + H2O = (6R)-10-formyltetrahydrofolate + H(+) [RHEA:23700]
  Evidence for the pathway: by sequence model
Member: Serine hydroxymethyltransferase, gene glyA (MSMEG_5249), UniProt A0R2V7, EC 2.1.2.1
  (6R)-5,10-methylene-5,6,7,8-tetrahydrofolate + glycine + H2O = (6S)-5,6,7,8-tetrahydrofolate + L-serine [RHEA:15481]
  Cofactors: pyridoxal 5'-phosphate
  Location: Cytoplasm
  Function: Catalyzes the reversible interconversion of serine and glycine with tetrahydrofolate (THF) serving as the one-carbon carrier. This reaction serves as the major source of one-carbon groups required for the biosynthesis of purines, thymidylate, methionine, and other important biomolecules. Also exhibits THF-independent aldolase activity toward beta-hydroxyamino acids, producing glycine and aldehydes, via a retro-aldol mechanism.
  Evidence for the pathway: by sequence model
